cis-cyclopropane-keto-meroacid-1-mycolate-ppm (cpd16936) in ModelSEED biochemistry

formula C95H182O15P2, charge -2, mass 1624.0

Formed in:
- H+ + cis-cyclopropane-keto-meroacid-1-mycolate + Polyprenyl-mannose <=> H2O + cis-cyclopropane-keto-meroacid-1-mycolate-ppm (rxn13527)
Consumed in:
- H+ + Trehalose 6-phosphate + cis-cyclopropane-keto-meroacid-1-mycolate-ppm <=> cis-keto1-trehalose-monomyclolate-phosphate + Polyprenyl-mannose (rxn13557)